NPS: innate immunity interactions
Curated in InnateDB. Organism: Homo sapiens.

- NPS physically associates with NPSR1 (physical association). competition binding, epithelial, ovary cell line, PMID 15312648